Type: synthetic organic

Targets:
1. EP1 receptor [PTGER1] (antagonist, selective; pKi 9.2; human; PMID 10537280)
2. EP1 receptor [Ptger1] (antagonist; pKi 8.8; mouse; PMID 10537280)
3. EP3 receptor [Ptger3] (antagonist; pKi 7.2; mouse; PMID 10840160)
4. TP receptor [TBXA2R] (antagonist; pKi 7.1; human; PMID 10537280)

Ligand: ONO-8711